iECs_1301: tRNA Charging
Organism: Escherichia coli O157:H7 str. Sakai
22 reactions and 23 genes.

1. Alanyl-tRNA synthetase, EC 6.1.1.7
   L-Alanine + ATP + TRNA(Ala) → L-Alanyl-tRNA(Ala) + AMP + Diphosphate  (cytosol)
   Genes: ECs3554

2. Arginyl-tRNA synthetase, EC 6.1.1.19
   L-Arginine + ATP + TRNA(Arg) → AMP + L-Arginyl-tRNA(Arg) + Diphosphate  (cytosol)
   Genes: ECs2586

3. Asparaginyl-tRNA synthetase, EC 6.1.1.22
   L-Asparagine + ATP + TRNA Asn → AMP + L-Asparaginyl-tRNA(Asn) + Diphosphate  (cytosol)
   Genes: ECs1013

4. Cysteinyl-tRNA synthetase, EC 6.1.1.16, 6.1.1.15
   ATP + L-Cysteine + TRNA(Cys) → AMP + L-Cysteinyl-tRNA(Cys) + Diphosphate  (cytosol)
   Genes: ECs0588

5. Aspartyl-tRNA synthetase, EC 6.1.1.12, 6.1.1.23
   L-Aspartate + ATP + TRNA(Asp) → AMP + L-Aspartyl-tRNA(Asp) + Diphosphate  (cytosol)
   Genes: ECs2576

6. Glutaminyl-tRNA synthetase, EC 6.1.1.18
   ATP + L-Glutamine + TRNA(Gln) → AMP + L-Glutaminyl-tRNA(Gln) + Diphosphate  (cytosol)
   Genes: ECs0710

7. Glycyl-tRNA synthetase, EC 6.1.1.14
   ATP + Glycine + TRNA(Gly) → AMP + Glycyl-tRNA(Gly) + Diphosphate  (cytosol)
   Genes: ECs4442 and ECs4443

8. Histidyl-tRNA synthetase, EC 6.1.1.21
   ATP + L-Histidine + TRNA(His) → AMP + L-Histidyl-tRNA(His) + Diphosphate  (cytosol)
   Genes: ECs3376

9. Isoleucyl-tRNA synthetase, EC 6.1.1.5
   ATP + L-Isoleucine + TRNA(Ile) → AMP + L-Isoleucyl-tRNA(Ile) + Diphosphate  (cytosol)
   Genes: ECs0029

10. Leucyl-tRNA synthetase, EC 6.1.1.4
   ATP + L-Leucine + TRNA(Leu) → AMP + L-Leucyl-tRNA(Leu) + Diphosphate  (cytosol)
   Genes: ECs0680

11. Methionyl-tRNA synthetase, EC 6.1.1.10
   ATP + L-Methionine + TRNA(Met) → AMP + L-Methionyl-tRNA (Met) + Diphosphate  (cytosol)
   Genes: ECs2920

12. Methionyl-tRNA formyltransferase, EC 2.1.2.9
   10-Formyltetrahydrofolate + L-Methionyl-tRNA (Met) → N-Formylmethionyl-tRNA + H+ + 5,6,7,8-Tetrahydrofolate  (cytosol)
   Genes: ECs4153

13. Phenylalanyl-tRNA synthetase, EC 6.1.1.20
   ATP + L-Phenylalanine + TRNA(Phe) → AMP + L-Phenylalanyl-tRNA(Phe) + Diphosphate  (cytosol)
   Genes: ECs2420 and ECs2421

14. Lysyl-tRNA synthetase, EC 6.1.1.6
   ATP + L-Lysine + TRNA(Lys) → AMP + L-Lysine-tRNA (Lys) + Diphosphate  (cytosol)
   Genes: ECs3762

15. Prolyl-tRNA synthetase, EC 6.1.1.15
   ATP + L-Proline + TRNA(Pro) → AMP + Diphosphate + L-Prolyl-tRNA(Pro)  (cytosol)
   Genes: ECs0196

16. Seryl-tRNA synthetase, EC 6.1.1.11
   ATP + L-Serine + TRNA(Ser) → AMP + Diphosphate + L-Seryl-tRNA(Ser)  (cytosol)
   Genes: ECs0978

17. Seryl-tRNA synthetase (selenocystein), EC 6.1.1.11
   ATP + L-Serine + TRNA(SeCys) → AMP + Diphosphate + L-Seryl-tRNA(Sec)  (cytosol)
   Genes: ECs0978

18. Selenocysteine synthase, EC 2.9.1.1
   Selenophosphate + L-Seryl-tRNA(Sec) → H+ + Phosphate + L-Selenocysteinyl-tRNA(Sec)  (cytosol)
   Genes: ECs4468

19. Threonyl-tRNA synthetase, EC 6.1.1.3
   ATP + L-Threonine + TRNA(Thr) → AMP + Diphosphate + L-Threonyl-tRNA(Thr)  (cytosol)
   Genes: ECs2426

20. Tyrosyl-tRNA synthetase, EC 6.1.1.1
   ATP + TRNA(Tyr) + L-Tyrosine → AMP + Diphosphate + L-Tyrosyl-tRNA(Tyr)  (cytosol)
   Genes: ECs2346

21. Tryptophanyl-tRNA synthetase, EC 6.1.1.2
   ATP + TRNA(Trp) + L-Tryptophan → AMP + Diphosphate + L-Tryptophanyl-tRNA(Trp)  (cytosol)
   Genes: ECs4226

22. Valyl-tRNA synthetase, EC 6.1.1.9
   ATP + TRNA(Val) + L-Valine → AMP + Diphosphate + L-Valyl-tRNA(Val)  (cytosol)
   Genes: ECs5235